Female Pseudo-Turner Syndrome
Organism: Homo sapiens
Source: DisGeNet, disease

Members (11):
- BRAF, EPHA2, HRAS, KRAS, MAP2K1, MAP2K2, NRAS, PTPN11, RAF1, SHOC2, SOS1